ATF7 (activating transcription factor 7)
Signalling relations curated in SPIKE. Organism: Homo sapiens.

Interacts with: BCL6 (Y2H) [PMID 17145710]